Tetracaine
Rana temporaria, Comparative Toxicogenomics Database, MeSH D013748

Effects on cell and tissue processes:
- Tetracaine affects the reaction [[Caffeine co-treated with Sodium Benzoate] affects cardiac muscle cell contraction], in Heart, Myocardium (PMID 6325256)
